Organism: Mus musculus

Receptors in cell-cell communication lists:
Dsc1 (Desmocollin-1): listed by ConnectomeDB2025; inferred from the human pair; PMID 27298358
Olfr78: listed by NicheNet v1; predicted

Ligand: Dsg4
Protein name: Desmoglein-4